Organism: Escherichia coli str. K-12 substr. MG1655
Source: Abasy Atlas
Method: natural decomposition of the regulatory network into locally independent modules

Genes:
- higA: antitoxin of the HigB-HigA toxin-antitoxin system
- higB: translation-dependent mRNA interferase, toxin of the HigB-HigA toxin-antitoxin system

Regulatory module: Module M8: negative regulation of translation
Enriched processes: negative regulation of translation (GO:0017148, q = 4.0e-02); regulation of mRNA stability (GO:0043488, q = 2.6e-02)
